7-Oxoheptanoyl-ACPs (cpd36358) in ModelSEED biochemistry

formula C21H36N3O10PR2S, charge 0; SMILES *[NH2+][C@@H](COP(=O)([O-])OCC(C)(C)[C@@H](O)C(=O)NCCC(=O)NCCSC(=O)CCCCCC=O)C(*)=O

Synonyms: 7-oxoheptanoyl-[ACP]; 7-oxoheptanoyl-[acp]; 7-oxoheptanoyl-[acyl-carrier-protein]; O-(S-7-oxoheptanoylpantetheine-4'-phosphoryl)serine residue

MetaCyc 7-Oxoheptanoyl-ACPs; ChEBI 136910

Formed in:
- O2 + Reduced-flavodoxins + 7-8-Dihydroxyacyl-acyl-carrier-proteins <=> 2 H2O + Oxidized-flavodoxins + n-Alkanals + 7-Oxoheptanoyl-ACPs (rxn47825)
- O2 + Reduced flavodoxin + a (7R,8R)-7,8-dihydroxy-C2-C8-saturated long-chain fatty acyl-[ACP] <=> 2 H2O + H+ + RCHO + Oxidized flavodoxin + 7-Oxoheptanoyl-ACPs (rxn53395)
Consumed in:
- H2O + Oxidized-flavodoxins + 7-Oxoheptanoyl-ACPs <=> H+ + Pimelyl-[acyl-carrier protein] + Reduced-flavodoxins (rxn45111)
- H2O + Oxidized flavodoxin + 7-Oxoheptanoyl-ACPs <=> Reduced flavodoxin + 6-carboxyhexanoyl-[ACP] (rxn53396)